Saturated FFA mediated impairment in skeletal muscle and its reversal by nSMase inhibition
Inhibition of neutral sphingomyelinases in skeletal muscle attenuates fatty-acid induced defects in metabolism and stress. Mahesh Kumar Verma, et al. Springerplus. 2014;3:255. PMC4039661, F5

Saturated FFA mediated impairment in skeletal muscle and its reversal by nSMase inhibition. Sphingomyelin can be converted into ceramide by nSMases. Palmitate mediated up-regulation of nSMases can expedite this process of ceramide generation. Increased ceramide can lead to an inhibition on insulin signaling pathway thereby reducing glucose oxidation. In this condition PGC1α levels are reduced with a concomitant decrease in muscle oxidative capacity. Because of impaired oxidative function and palmitate overload, fat storage in form of TG is increased. Palmitate overload mediated increased ceramide levels elevate cellular oxidative stress, ER stress and inflammation which can severely affect cell survival. Elevated stress and inflammation can directly inhibit insulin signaling and can impair oxidative capacity (represented as dashed arrows). Palmitate mediated impact on cellular responses is represented by a thick up or down arrow placed just after particular cellular response. Inhibition of nSMase under this background reverses palmitate mediated impact on cellular response.
